Malonyl-CoA biosynthesis in Lactiplantibacillus plantarum (strain JDM1) (Lactobacillus plantarum)

Class: Lipid metabolism

Sub-pathway: malonyl-CoA from acetyl-CoA
Step 1 of 1: Acetyl-coenzyme A carboxylase carboxyl transferase subunit beta 1, gene accD1 (JDM1_0533), UniProt C6VLJ0, EC 2.1.3.15
  N(6)-carboxybiotinyl-L-lysyl-[protein] + acetyl-CoA = N(6)-biotinyl-L-lysyl-[protein] + malonyl-CoA [RHEA:54728]
  Cofactors: Zn(2+)
  Location: Cytoplasm
  Function: Component of the acetyl coenzyme A carboxylase (ACC) complex. Biotin carboxylase (BC) catalyzes the carboxylation of biotin on its carrier protein (BCCP) and then the CO(2) group is transferred by the transcarboxylase to acetyl-CoA to form malonyl-CoA.
  Evidence for the pathway: by sequence model
Step 1 of 1: Acetyl-coenzyme A carboxylase carboxyl transferase subunit beta 2, gene accD2 (JDM1_1412), UniProt C6VQ34, EC 2.1.3.15
  N(6)-carboxybiotinyl-L-lysyl-[protein] + acetyl-CoA = N(6)-biotinyl-L-lysyl-[protein] + malonyl-CoA [RHEA:54728]
  Cofactors: Zn(2+)
  Location: Cytoplasm
  Function: Component of the acetyl coenzyme A carboxylase (ACC) complex. Biotin carboxylase (BC) catalyzes the carboxylation of biotin on its carrier protein (BCCP) and then the CO(2) group is transferred by the transcarboxylase to acetyl-CoA to form malonyl-CoA.
  Evidence for the pathway: by sequence model
